# Sucrose 6'-phosphate + H2O <=> Sucrose + Orthophosphate
KEGG reaction R06211

## Equation
Sucrose 6'-phosphate + H2O <=> Sucrose + Orthophosphate

## Compounds
* H2O (C00001, H2O)
* Orthophosphate (C00009, H3PO4)

## Enzymes
* sucrose-phosphate phosphatase (EC 3.1.3.24)

## Orthologs
* sucrose-6-phosphatase (SPP, K07024): Arabidopsis SPP1, AT2G35840, SPP2, AT3G54270

## Comment
* Same as: R00805
